Reaction: a 1,2-diacyl-sn-glycerol (MNXM1108364) + a 1,2-diacyl-3-O-[beta-D-galactosyl-(1->6)-beta-D-galactosyl]-sn-glycerol (MNXM729296) = 2 a 1,2-diacyl-3-O-(beta-D-galactosyl)-sn-glycerol (MNXM741362)
Mass and charge balanced.

The same reaction in each source database:
- Rhea: 2 a 1,2-diacyl-3-O-(beta-D-galactosyl)-sn-glycerol = a 1,2-diacyl-3-O-[beta-D-galactosyl-(1->6)-beta-D-galactosyl]-sn-glycerol + a 1,2-diacyl-sn-glycerol

Names: galactolipid galactosyltransferase
EC numbers: 2.4.1.184 (galactolipid galactosyltransferase)
Source identifiers: Rhea 15921
MetaNetX MNXR165768
